Organism: Homo sapiens
Source: DisGeNet, disease

Members (2):
NAGA, TECPR2

Category: Late Infantile Neuroaxonal Dystrophy